5,12-naphthacenequinone
Homo sapiens, Comparative Toxicogenomics Database, MeSH C468646

5,12-naphthacenequinone results in increased expression of mRNA:
- AKR1C1, CYP1A1, CYP1A2, CYP1B1, NQO1 (PMID 17253728)
